Pathway figure: Domperidone, a Dopamine Receptor D2 Antagonist, Induces Apoptosis by Inhibiting the ERK/STAT3-Mediated Pathway in Human Colon Cancer HCT116 Cells
Paper: Domperidone, a Dopamine Receptor D2 Antagonist, Induces Apoptosis by Inhibiting the ERK/STAT3-Mediated Pathway in Human Colon Cancer HCT116 Cells. So Jin Sim, et al. Biomol Ther (Seoul). 2024 Sep 1;32(5). PMC11392662, F8
Text mining of the figure suggests these Homo sapiens genes: DRD2, JAK2, STAT3

Caption: A scheme of the molecular mechanisms underlying HCT116 cell apoptosis induction by ERK/STAT3 signaling pathway and ROS accumulation suppression
